DDX39A: pathway-derived functional interactions
Reactome functional interaction network. Organism: Homo sapiens.

DDX39A acts on [catalysis, shared input] NXF1, NXF2, NXT1.
DDX39A is acted on by [catalysis, same complex, shared input] CLP1, CPSF6, CPSF7, NUDT21, PCF11.
DDX39A is functionally linked, without direction, to [same complex, shared input] ALYREF, CASC3, CDC40, CHTOP, CPSF1, CPSF2, CPSF3, CPSF4, CSTF1, CSTF2, CSTF2T, CSTF3, DHX38, EIF4A3, FIP1L1, MAGOH, MAGOHB, NCBP1, NCBP2, PABPN1, PAPOLA, POLDIP3, RBM8A, RNPS1, SARNP, SLU7, SRRM1, SRSF1, SRSF11, SRSF2, SRSF3, SRSF4, SRSF5, SRSF6, SRSF7, SRSF9, SYMPK, THOC1, THOC2, THOC3, THOC5, THOC6, THOC7, U2AF1, U2AF1L4, U2AF2, UPF3B, WDR33, ZC3H11A.